Ortholog: ATP-binding cassette, subfamily F, member 3
KEGG ortholog K06158
Symbol: ABCF3

[Functional classification]
KEGG Orthology (KO) > Brite Hierarchies > Protein families: genetic information processing > Translation factors
Translation factors > Eukaryotic type > Initiation factors > Initiation associated factors

[Genes in model organisms]
Homo sapiens (human): ABCF3
Mus musculus (house mouse): Abcf3
Drosophila melanogaster (fruit fly): CG9330
Caenorhabditis elegans (nematode): abcf-3
Saccharomyces cerevisiae (budding yeast): GCN20
Arabidopsis thaliana (thale cress): ABCF3
Escherichia coli K-12 MG1655: yheS
Bacillus subtilis subsp. subtilis 168: ydiF
Rattus norvegicus (rat): Abcf3
Danio rerio (zebrafish): abcf3
Schizosaccharomyces pombe (fission yeast): gcn20
Oryza sativa japonica (Japanese rice): 9266599
Pseudomonas aeruginosa PAO1: PA5252
Synechocystis sp. PCC 6803: slr0864

[Cross-references]
COG: COG0488
TC: 3.A.1.121.9

[References]
Hendig D et al. Characterization of the ATP-binding cassette transporter gene expression profile in Y79: a retinoblastoma cell line. Mol Cell Biochem 328:85-92 (2009) doi:10.1007/s11010-009-0077-6
Courtney SC et al. Identification of novel host cell binding partners of Oas1b, the protein conferring resistance to flavivirus-induced disease in mice. J Virol 86:7953-63 (2012) doi:10.1128/JVI.00333-12
